TRIM64B (Homo sapiens): relations recorded in Comparative Toxicogenomics Database

TRIM64B is affected by benzo[a]pyrene [PMID 27901495].